MNXR151925: R08078

Reaction: cis-Zeatin riboside monophosphate (MNXM722804) = cis-Prenyl-tRNA (MNXM726715)
Not balanced or not checked.
Compounds:
- cis-Zeatin riboside monophosphate (MNXM722804; chebi:80493), C15H22N5O8P, charge 0, SMILES C/C(=C/CNC1=C2N=CN([C@@H]3O[C@H](COP(=O)(O)O)[C@@H](O)[C@H]3O)C2=NC=N1)CO
- cis-Prenyl-tRNA (MNXM726715; seedM:cpd15171)

The same reaction in each source database:
- ModelSEED rxn07867 (R08078): cis-Prenyl-tRNA = cis-Zeatin riboside monophosphate
